SynGO synapse annotation of Nrcam
Organism: Mus musculus
Type: Gene Ontology causal activity model
Rationale: NRCAM regulates dendritic spine density on pyramidal neurons in mouse visual cortex. NRCAM deficiency increases excitatory spine synapses and neurotransmission in layer 4 of visual cortex. NRCAM mice have higher rates of spontaneous mEPSCs.. Experimental description: Materials and Methods Mice. NrCAM-null mice (Sakurai et al., 2001; from Dr. Martin Grumet; Rutgers University) were originally on a mixed background of 129S6/EvSvTac and Swiss Webster (CFW) but were subsequently bred for over five generations to C57BL/6 mice. Immunostaining and EGFP expression. Mice were anesthetized with 1.25% Avertin and transcardially perfused with 0.9% heparin saline, followed by 4% PFA in PBS, and brains were removed at E16.5, P21, P27, or P60. Subcellular fractionation. WT and NrCAM-null mice (P21; n = 3/genotype) were anesthetized, decapitated, and cortex and fractionated.
Gene products: Nrcam

Annotated activities:
1. activity of Nrcam [confocal microscopy, electron microscopy, immunodetection assay, knockout, patch-clamp recording: PMID 25143608]
   part of: regulation of postsynapse organization (occurs in glutamatergic synapse (part of cerebral cortex)) [PMID 25143608]